MNXR94927: 3-Methyl-2-oxopentanoate mitochondrial transport via proton symport

Reaction: PMF (MNXM01) [side 1] + 3-methyl-2-oxopentanoate (MNXM1363844) [side 1] = PMF (MNXM01) [side 2] + 3-methyl-2-oxopentanoate (MNXM1363844) [side 2]
Mass and charge balanced. Transport between compartments.
Compounds:
- PMF (MNXM01; mnx:PMF), H, charge 1, SMILES [H+]
- 3-methyl-2-oxopentanoate (MNXM1363844; chebi:28654), C6H9O3, charge -1, SMILES CCC(C)C(=O)C(=O)[O-]

The same reaction in each source database:
- BiGG 3MOPt2im (3-Methyl-2-oxopentanoate mitochondrial transport via proton symport): (S)-3-Methyl-2-oxopentanoate [mitochondrion] + H+ [mitochondrion] = (S)-3-Methyl-2-oxopentanoate [cytosol] + H+ [cytosol]
